Curated chemical-gene interactions, Comparative Toxicogenomics Database
Organism: Rattus norvegicus

Interactions in context:
- [2,5-dihydro-2,4,5-trimethylthiazoline co-treated with the compound co-treated with 2-hexenal] results in decreased expression of POMC protein (PMID 21515296)
- [the compound co-treated with 2-hexenal] inhibits the reaction [2,5-dihydro-2,4,5-trimethylthiazoline results in decreased expression of POMC protein] (PMID 21515296)
- [the compound co-treated with 2-hexenal] results in decreased expression of POMC (PMID 19103229)

Compound: 3-hexen-1-ol (MeSH C051918)
